Tst (MGI:MGI:98852)
GO-CAM causal activity model. Organism: Mus musculus.

Other statements:
- Tst (located in mitochondrial inner membrane) [high throughput direct assay: PMID 12865426]
- Tst (located in mitochondrion (part of brain)) [high throughput direct assay: PMID 14651853]
- Tst (located in mitochondrion (part of heart)) [high throughput direct assay: PMID 14651853]
- Tst (located in mitochondrion (part of liver)) [high throughput direct assay: PMID 14651853]
- Tst (located in mitochondrion (part of metanephros)) [high throughput direct assay: PMID 14651853]
- Tst (located in mitochondrion) [high throughput direct assay: PMID 18614015]